pimaricinolide synthase PimS3
KEGG ortholog K19205
Symbol: pimS3

Pathways:
- Type I polyketide structures (map01052)
